MNXR101779: mycolic-acid-conglomeration-flux

Reaction: Mycolate compounds (all) (MNXM1934) = mycolate (MNXM62714)
Not balanced or not checked.
Compounds:
- Mycolate compounds (all) (MNXM1934; biggM:rmyc)
- mycolate (MNXM62714; chebi:25436)

The same reaction in each source database:
- BiGG MYCFLUX1: Mycolate compounds (all) = Mycolate  (2 cyclopropanated rings)
- ModelSEED rxn10659 (mycolic-acid-conglomeration-flux; MYCFLUX1; mycolic acid conglomeration flux): mycolate (2 cyclopropanated rings) = mycolate compounds (all)
